Protein complexes predicted from mass spectrometry experiments, hu.MAP 3.0, confidence level 1 of 6 (1 is the highest)
Organism: Homo sapiens
Each line gives the genes, then the name.

FKBP10, UGGT2 -> Complex 02440.1
SIGLECL1, APH1A -> Complex 02441.1
VIRMA, CBLL1, CBLL2 -> Complex 02442.1
RLN2, TUBA3C -> Complex 02443.1
CNGA3, ACBD4, TMX2 -> Complex 02444.1
KDM5C, ZNF764 -> Complex 02445.1
PHF1, MAMDC4, LCOR -> Complex 02446.1
UBTF, TMPO -> Complex 02447.1
SLC4A8, ITPRIPL2, ADCK2 -> Complex 02448.1
IGFBP4, LONP2, FGFBP2, RSPH9 -> Complex 02449.1
TMEM192, SEMA4A -> Complex 02450.1
SLC6A6, NMUR2 -> Complex 02451.1
LRIG3, LRIG1 -> Complex 02452.1
TAL1, NPNT -> Complex 02453.1
GPD2, C1GALT1C1, SLC39A8 -> Complex 02454.1
KDSR, ITPRIPL1, RETREG3 -> Complex 02455.1
GUCY1A2, GUCY1A1, GUCY1B1 -> Complex 02456.1
CSDE1, EIF4H -> Complex 02457.1
CAPZA2, CAPZB, CAPZA1, PLEKHO1, CARMIL2, RCSD1, CRACD, KIAA1671, CPVL, WASHC2C -> Complex 02458.1
Q96L11, GASK1A -> Complex 02459.1
PYGM, MYH1 -> Complex 02460.1
NCKAP5, KIF3C, KIF3B, KIFAP3 -> Complex 02461.1
BCL7A, SPIRE2, MRTFA, MRTFB -> Complex 02462.1
DCAF12L1, DCAF12L2 -> Complex 02463.1
CBX4, CBX7, BCOR, PHC2, PHC3, RNF2, CBX8 -> Complex 02464.1
PRMT5, LSM1, WBP4, COIL, LSM6, PATL1, ZNF511, TMCO6, WDR77, RIOK1, RBM42, LSM7, LSM2, LSM5, LSM4 -> Complex 02465.1
CLCN6, ATG4D, ATG4C -> Complex 02466.1
PID1, DNAH2 -> Complex 02467.1
PAK3, EEF1AKMT2, PTPRN2 -> Complex 02468.1
PTAFR, EIF2B2, EXOG -> Complex 02469.1
RPS19BP1, CPVL -> Complex 02470.1
PCP4, ARSF, GPLD1 -> Complex 02471.1
IFNA7, IFNA6, ISG15, UBA7 -> Complex 02472.1
SLC10A1, ZNF276 -> Complex 02473.1
NCKAP1L, Q56UQ5, NHSL1, RAPH1, CYFIP1, ABI1, WASF1, CYFIP2, ABI2, NHSL3, WASF3, NCKAP1, WASF2 -> Complex 02474.1
TPR, TEN1 -> Complex 02475.1
ZSWIM9, ZNF524 -> Complex 02476.1
DDI1, DDI2 -> Complex 02477.1
ASAP3, ASAP1 -> Complex 02478.1
TBC1D8B, BTNL9, EPG5 -> Complex 02479.1
